Curated chemical-gene interactions, Comparative Toxicogenomics Database
Organism: Danio rerio

Interactions in context:
- the compound inhibits the reaction [Mercuric Chloride results in decreased activity of SLC25A20 protein] (PMID 25849418)

Compound: Dithioerythritol (MeSH D004226)
